CHCHD1: pathway-derived functional interactions
Reactome functional interaction network. Organism: Homo sapiens.

CHCHD1 acts on [catalysis, same complex, shared input] GADD45GIP1, MRPL1, MRPL10, MRPL11, MRPL12, MRPL13, MRPL14, MRPL15, MRPL16, MRPL17, MRPL18, MRPL19, MRPL2, MRPL20, MRPL21, MRPL22, MRPL23, MRPL24, MRPL27, MRPL28, MRPL3, MRPL30, MRPL32, MRPL33, MRPL34, MRPL35, MRPL36, MRPL37, MRPL38, MRPL39, MRPL4, MRPL40, MRPL41, MRPL42, MRPL43, MRPL44, MRPL45, MRPL46, MRPL47, MRPL48, MRPL49, MRPL50, MRPL51, MRPL52, MRPL53, MRPL54, MRPL55, MRPL57, MRPL58, MRPL9, OXA1L.
CHCHD1 is functionally linked, without direction, to [same complex, shared input] GFM1, GFM2, MRRF, MTIF2, MTIF3, MTRF1L, TUFM.
CHCHD1 is functionally linked, without direction, to [same complex] AURKAIP1, DAP3, ERAL1, KGD4, MRPS10, MRPS11, MRPS12, MRPS14, MRPS15, MRPS16, MRPS17, MRPS18A, MRPS18B, MRPS18C, MRPS2, MRPS21, MRPS22, MRPS23, MRPS24, MRPS25, MRPS26, MRPS27, MRPS28, MRPS30, MRPS31, MRPS33, MRPS34, MRPS35, MRPS5, MRPS6, MRPS7, MRPS9, PTCD3.